Possible Homo sapiens genes, matched automatically to the figure's text: CCL3, MYD88, MTOR, STUB1, FOXP3, STAT3, EOS

Caption: A variety of external inputs can disrupt Foxp3+ Treg function. This can occur through the disabling of Foxp3 through dephosphorylation or deacetylation or by WNT signaling. Also the Foxp3 protein pool can be targeted for degradation through ubiquitination and STAT3 signaling and high activity in the mTOR/AKT/PI3K pathway can also undermine Treg-associated gene regulation.
Paper: Treg functional stability and its responsiveness to the microenvironment. Joseph Barbi, et al. Immunol Rev. ;259(1):115-139. PMC3996455, Fig 1
Pathway figure: Treg functional stability and its responsiveness to the microenvironment
